Pathway: GMP biosynthesis
Organism: Treponema denticola (strain ATCC 35405 / DSM 14222 / CIP 103919 / JCM 8153 / KCTC 15104)

Class: Purine metabolism

Sub-pathway: GMP from XMP (L-Gln route)
Step 1 of 1: GMP synthase [glutamine-hydrolyzing], gene guaA (TDE_1718), UniProt Q73LZ4, EC 6.3.5.2
  XMP + L-glutamine + ATP + H2O = GMP + L-glutamate + AMP + diphosphate + 2 H(+) [RHEA:11680]
  Function: Catalyzes the synthesis of GMP from XMP.
  Evidence for the pathway: by sequence model
